GMP biosynthesis in Nitrobacter hamburgensis (strain DSM 10229 / NCIMB 13809 / X14)

Class: Purine metabolism

Sub-pathway: GMP from XMP (L-Gln route)
Step 1 of 1: GMP synthase [glutamine-hydrolyzing], gene guaA (Nham_2542), UniProt Q1QKC3, EC 6.3.5.2
  XMP + L-glutamine + ATP + H2O = GMP + L-glutamate + AMP + diphosphate + 2 H(+) [RHEA:11680]
  Evidence for the pathway: by sequence model
